A KEGG ortholog group

## Pathways
* Nonribosomal peptide structures (map01054)

Name of this ortholog: capreomycidine hydroxylase
KEGG ortholog K29222
Symbol: vioQ
